# Uncharacterized HTH-type transcriptional regulator YdcI (ydcI, b1422, UniProt P77171)

Organism: Escherichia coli K-12 MG1655
General function: transcription, DNA-templated

## Gene Ontology
Function: DNA binding; sequence-specific DNA binding transcription factor activity; transcription, DNA-templated